CYP19A1 (Homo sapiens): relations recorded in Comparative Toxicogenomics Database (part 2 of 2)
Pathway Commons computed the links between genes from records about chemicals. Many just mean that two genes share a chemical or a treatment in the cited papers.

CYP19A1 changes the state of POLR2A [PMID 9435150, 16024248, 16030167, 16054388, 16569475, 21259292 and 5 more]; POU5F1 [PMID 9435150, 16024248, 16030167, 16054388, 16569475, 21259292 and 5 more]; PPARA [PMID 9435150, 16024248, 16030167, 16054388, 16569475, 21259292 and 4 more]; PPARGC1A [PMID 9435150, 16024248, 16030167, 16054388, 16569475, 21259292 and 5 more]; PPARGC1B [PMID 9435150, 16024248, 16030167, 16054388, 16569475, 21259292 and 4 more]; PPRC1 [PMID 9435150, 16024248, 16030167, 16054388, 16569475, 21259292 and 6 more]; PRAME [PMID 9435150, 16024248, 16030167, 16054388, 16569475, 21259292 and 6 more]; PRKCE [PMID 9435150, 16024248, 16030167, 16054388, 16569475, 21259292 and 4 more]; PRL [PMID 3141044, 9112368, 9435150, 10652244, 12030773, 12839940 and 35 more]; PROX1 [PMID 9435150, 16024248, 16030167, 16054388, 16569475, 21259292 and 5 more]; PSME3 [PMID 9435150, 16024248, 16030167, 16054388, 16569475, 21259292 and 4 more]; PTGS2 [PMID 9435150, 16024248, 16030167, 16054388, 16569475, 17872375 and 4 more]; PTHLH [PMID 9435150, 9790998, 16024248, 16030167, 16054388, 16569475 and 4 more]; PTK2 [PMID 9435150, 9860891, 11335189, 11583108, 11875334, 12387416 and 61 more]; PUF60 [PMID 9435150, 16024248, 16030167, 16054388, 16569475, 21259292 and 4 more]; RABEP1 [PMID 9435150, 16024248, 16030167, 16054388, 16569475, 21259292 and 4 more]; RB1 [PMID 9435150, 16024248, 16030167, 16054388, 16569475, 21259292 and 4 more]; RBBP7 [PMID 9435150, 16024248, 16030167, 16054388, 16569475, 21259292 and 4 more]; RBL2 [PMID 9435150, 16024248, 16030167, 16054388, 16569475, 21259292 and 4 more]; RCOR1 [PMID 9435150, 16024248, 16030167, 16054388, 16569475, 21259292 and 4 more]; RELA [PMID 9435150, 10614622, 16024248, 16030167, 16054388, 16569475 and 5 more]; RFFL [PMID 9435150, 16024248, 16030167, 16054388, 16569475, 21259292 and 4 more]; RORA [PMID 9435150, 16024248, 16030167, 16054388, 16569475, 21259292 and 4 more]; SCAND1 [PMID 9435150, 16024248, 16030167, 16054388, 16569475, 21259292 and 4 more]; SEMG1 [PMID 9435150, 16024248, 16030167, 16054388, 16569475, 21259292 and 4 more].
CYP19A1 changes the state of SERPINB9 [PMID 9435150, 14617632, 16024248, 16030167, 16054388, 16569475 and 4 more]; SF1 [PMID 9435150, 16024248, 16030167, 16054388, 16569475, 21259292 and 4 more]; SHBG [PMID 9435150, 12568797, 15081833, 15556074, 16024248, 16030167 and 8 more]; SHC1 [PMID 9435150, 16024245, 16024248, 16030167, 16054388, 16569475 and 5 more]; SIN3A [PMID 9435150, 16024248, 16030167, 16054388, 16569475, 19620290 and 4 more]; SIRT1 [PMID 9435150, 16024248, 16030167, 16054388, 16569475, 21259292 and 4 more]; SIRT2 [PMID 9435150, 16024248, 16030167, 16054388, 16569475, 21259292 and 4 more]; SLC25A1 [PMID 9435150, 16024248, 16030167, 16054388, 16569475, 21259292 and 4 more]; SLC30A9 [PMID 9435150, 16024248, 16030167, 16054388, 16569475, 21259292 and 5 more]; SLC39A9 [PMID 16949385, 31152826]; SMC4 [PMID 9435150, 16024248, 16030167, 16054388, 16569475, 21259292 and 4 more]; SMPDL3B [PMID 9435150, 16024248, 16030167, 16054388, 16569475, 21259292 and 4 more]; SMYD1 [PMID 9435150, 16024248, 16030167, 16054388, 16569475, 21259292 and 4 more]; SNRPF [PMID 9435150, 16024248, 16030167, 16054388, 16569475, 21259292 and 4 more]; SOCS3 [PMID 9435150, 16024248, 16030167, 16054388, 16055089, 16569475 and 4 more]; SORBS1 [PMID 9435150, 16024248, 16030167, 16054388, 16569475, 21259292 and 4 more]; SP1 [PMID 9435150, 16024248, 16030167, 16054388, 16569475, 16675542 and 6 more]; SPAG1 [PMID 9435150, 16024248, 16030167, 16054388, 16569475, 21259292 and 4 more]; SPATA13 [PMID 9435150, 16024248, 16030167, 16054388, 16569475, 17962382 and 4 more]; SPTB [PMID 9435150, 16024248, 16030167, 16054388, 16569475, 21259292 and 4 more]; SRA1 [PMID 9435150, 16024248, 16030167, 16054388, 16569475, 21259292 and 4 more]; SRC [PMID 9435150, 16024248, 16030167, 16054388, 16569475, 21259292 and 4 more]; SRPRB [PMID 9435150, 16024248, 16030167, 16054388, 16569475, 21259292 and 4 more]; STUB1 [PMID 9435150, 16024248, 16030167, 16037132, 16054388, 16569475 and 4 more]; SULT1E1 [PMID 9435150, 16024248, 16030167, 16054388, 16569475, 21259292 and 4 more].
CYP19A1 changes the state of TFF1 [PMID 8168101, 9435150, 14617632, 16024248, 16030167, 16054388 and 18 more]; TFF2 [PMID 9435150, 16024248, 16030167, 16054388, 16569475, 20696891 and 4 more]; TGFB1 [PMID 9435150, 16024248, 16030167, 16054388, 16403803, 16569475 and 4 more]; TGFB1I1 [PMID 9435150, 16024248, 16030167, 16054388, 16569475, 21259292 and 4 more]; THEM6 [PMID 9435150, 16024248, 16030167, 16054388, 16569475, 21259292 and 4 more]; THRAP3 [PMID 9435150, 16024248, 16030167, 16054388, 16569475, 21259292 and 4 more]; THRB [PMID 12568797, 16030167, 16054388, 33049310]; TMEM121B [PMID 9435150, 16024248, 16030167, 16054388, 16569475, 17962382 and 5 more]; TMEM205 [PMID 9435150, 16024248, 16030167, 16054388, 16569475, 21259292 and 4 more]; TNF [PMID 9435150, 15866426, 16024248, 16030167, 16054388, 16569475 and 7 more]; TOMM70 [PMID 9435150, 16024248, 16030167, 16054388, 16569475, 21259292 and 4 more]; TP53 [PMID 9435150, 16024248, 16030167, 16054388, 16569475, 21259292 and 4 more]; TRAF6 [PMID 9435150, 16024248, 16030167, 16054388, 16569475, 16949385 and 5 more]; TRERF1 [PMID 9435150, 16024248, 16030167, 16054388, 16569475, 21259292 and 4 more]; TRIM2 [PMID 9435150, 16024248, 16030167, 16054388, 16569475, 21259292 and 4 more]; TRIM24 [PMID 9435150, 16024248, 16030167, 16054388, 16569475, 21259292 and 4 more]; TRIP4 [PMID 9435150, 16024248, 16030167, 16054388, 16569475, 21259292 and 4 more]; TRRAP [PMID 9435150, 16024248, 16030167, 16054388, 16569475, 21259292 and 5 more]; TSC22D3 [PMID 9435150, 16024248, 16030167, 16054388, 16569475, 21259292 and 4 more]; TSFM [PMID 9435150, 16024248, 16030167, 16054388, 16569475, 21259292 and 4 more]; TSKU [PMID 9435150, 16024248, 16030167, 16054388, 16569475, 21259292 and 4 more]; TTF1 [PMID 9435150, 16024248, 16030167, 16054388, 16569475, 19698761 and 4 more]; TUBB2A [PMID 9435150, 16024248, 16030167, 16054388, 16569475, 21259292 and 4 more]; TXNRD1 [PMID 9435150, 16024248, 16030167, 16054388, 16569475, 21259292 and 6 more]; UBE2I [PMID 9435150, 15666801, 16024248, 16030167, 16054388, 16569475 and 4 more].
CYP19A1 changes the state of UBE3A [PMID 9435150, 16024248, 16030167, 16054388, 16569475, 21259292 and 5 more]; VDR [PMID 9435150, 16024248, 16030167, 16054388, 16569475, 17088408 and 4 more]; VEGFA [PMID 9435150, 16024248, 16030167, 16054388, 16569475, 17289903 and 7 more]; VIM [PMID 9435150, 16024248, 16030167, 16054388, 16569475, 21259292 and 4 more]; WIPI1 [PMID 9435150, 16024248, 16030167, 16054388, 16569475, 21259292 and 5 more]; WWC1 [PMID 9435150, 16024248, 16030167, 16054388, 16569475, 21259292 and 4 more]; XBP1 [PMID 9435150, 16024248, 16030167, 16054388, 16569475, 20068169 and 5 more]; ZNHIT3 [PMID 9435150, 16024248, 16030167, 16054388, 16569475, 21259292 and 5 more].
CYP19A1 controls consumption of 4-Hydroxy-N-desmethyltamoxifen [PMID 29285606]; afimoxifene [PMID 29285606]; aflatoxin B1 [PMID 21296134]; androgen [PMID 9435150, 10814527, 12839940, 15983630, 16019206, 16024248 and 8 more]; androst-4-ene-3,17-dione [PMID 2171939, 4370479, 8076586, 8265607, 8530621, 9211678 and 10 more]; dehydroepiandrosterone [PMID 16397352]; estrone [PMID 9435150, 16024248, 16030167, 16054388, 16569475, 21259292 and 2 more]; methadone [PMID 15242824]; tamoxifen [PMID 29285606]; testosterone [PMID 2171939, 4370479, 8076586, 11751016, 16030167, 16054388 and 1 more].
CYP19A1 controls production of 17beta-estradiol [PMID 2171939, 4370479, 8076586, 9435150, 16024248, 16030167 and 6 more]; 2-Ethylidene-1,5-dimethyl-3,3-diphenylpyrrolidine [PMID 15242824]; Aflatoxicol [PMID 21296134]; estrogen [PMID 12839940, 14580722, 14684609, 15623590, 15983630, 16019206 and 8 more]; estrone [PMID 2171939, 4370479, 8076586, 12568797, 16030167, 16054388]; testosterone [PMID 16949385].
CYP19A1 has its expression controlled by AHR [PMID 19147701]; ATF3 [PMID 30409902]; BMP6 [PMID 18936084]; CEBPA [PMID 32623605]; ESR1; ESR2 [PMID 19059307]; ESRRA [PMID 20351196]; FSHB [PMID 18535249, 34871762]; KAT2B [PMID 30409902]; LEP; LHB; MAPK3; NR4A1 [PMID 19822197]; NR4A2 [PMID 19822197]; NR4A3 [PMID 19822197]; NR5A1 [PMID 17331471, 18461179]; NR5A2 [PMID 16357189]; RXRA [PMID 15941851]; SGK1 [PMID 18461179]; SIRT1 [PMID 30409902]; VEGFA; ZNF461 [PMID 19822197].
CYP19A1 has its state changed by ACE [PMID 14738173, 19001523, 20351196, 30409902]; ADRB2 [PMID 17369603, 19001523, 20351196, 30409902]; ALPP [PMID 1495895, 16039845]; ANXA1 [PMID 19001523, 20351196, 21777521, 30409902]; CAT [PMID 10899936, 19001523, 20351196, 30409902]; CGB3 [PMID 16039845, 16085667]; CGB5 [PMID 16039845, 16085667]; CGB8 [PMID 16039845, 16085667]; CYP17A1 [PMID 11522339, 14522586, 15341023, 15555913, 15562394, 15640159 and 5 more]; CYP3A7 [PMID 15985487, 16039845]; DUSP1 [PMID 19001523, 20351196, 21911040, 30409902]; EGF [PMID 17805209, 19001523, 20351196, 30409902]; FGF20 [PMID 12360478, 19001523, 20351196, 30409902]; FSHB [PMID 15070871, 16039845, 17099214]; GSTA1 [PMID 11522339, 23650189]; GSTA3 [PMID 11522339, 18426392, 23650189]; GSTM2 [PMID 10905636, 19001523, 20351196, 30409902]; GSTM3 [PMID 10905636, 19001523, 20351196, 30409902]; HIF1A [PMID 19001523, 20042640, 20351196, 30409902]; HMOX1 [PMID 19001523, 19428335, 20351196, 22155307, 30409902]; HPGD [PMID 19001523, 19584167, 20351196, 30409902]; HSD17B1 [PMID 16039845, 16054388]; HSD17B2 [PMID 11522339, 16039845, 16054388, 18855374]; HSD17B4 [PMID 16039845, 16054388]; HSD17B7 [PMID 16039845, 16054388].
CYP19A1 has its state changed by HSD3B1 [PMID 11522339, 16054388]; IGF2 [PMID 16039845, 24055520]; IL10 [PMID 7582491, 12548226, 19001523, 20351196, 30409902]; IL1A [PMID 8218930, 15167967, 19001523, 20351196, 21513769, 30409902]; IL1B [PMID 1515551, 7582491, 9266823, 11229466, 11854442, 12512699 and 27 more]; IL6 [PMID 16039845]; KAT2B [PMID 30409902]; LHB [PMID 11522339, 19439726, 22155568, 22872763, 23152920, 23433069]; NOS2 [PMID 19001523, 20351196, 21147091, 30409902]; PAEP [PMID 15852231, 16039845]; PDGFA [PMID 19001523, 19201774, 20351196, 30409902]; PLD1 [PMID 17640750, 19001523, 20351196, 30409902]; PLD2 [PMID 17640750, 19001523, 20351196, 30409902]; PTGES [PMID 17369862, 19001523, 19428335, 20042640, 20351196, 30409902]; PTGES2 [PMID 19001523, 20351196, 30409902]; PTGS1 [PMID 10231640, 10718109, 14508638, 16894348, 17084486, 19001523 and 3 more]; PTGS2 [PMID 7575673, 8621535, 8662662, 9266823, 9705326, 10231640 and 56 more]; SIRT1 [PMID 19001523, 20351196, 20844277, 23257246, 30409902]; SOD2 [PMID 14514642, 19001523, 20351196, 30409902]; STS [PMID 16039845, 16054388]; TNF [PMID 1515551, 1993070, 9576062, 11522339, 12743569, 15489888 and 14 more]; VEGFA [PMID 19001523, 20351196, 21681689, 30409902].
CYP19A1 is affected by (S)-naringenin [PMID 15319488, 17895526]; 1,1,1-Trichloro-2-(o-chlorophenyl)-2-(p-chlorophenyl)ethane [PMID 17599374, 20678559]; 1,1,1-trichloro-2,2-bis(4-hydroxyphenyl)ethane [PMID 22120136]; 1,2,5,6,9,10-hexabromocyclododecane [PMID 25765474]; 1-benzofuran [PMID 15968818]; 1-naphthylamine [PMID 31100596]; 17beta-estradiol [PMID 12839940, 14595849, 14699072, 15955695, 16029874, 16641147 and 9 more]; 2,2',4,4',5,5'-hexachlorobiphenyl [PMID 22262711, 25765474, 27832956, 34929288]; 2,2',4,4'-Tetrabromodiphenyl ether [PMID 16177243, 18022659, 18248924, 25765474]; 2,3,7,8-tetrachlorodibenzodioxine [PMID 11026553, 11489354, 11500237, 12916318, 15056799, 15590112 and 13 more]; 2,3-Bis(3-hydroxybenzyl)butane-1,4-diol [PMID 15876411]; 2,4,6-tribromophenol [PMID 16177243, 17447562]; 2,4,6-trichlorophenol [PMID 21296122]; 2,4-dibromophenol [PMID 17447562]; 2-(2-amino-3-methoxyphenyl)chromen-4-one [PMID 12839940, 20678559, 28571770, 29701941]; 2-bromophenol [PMID 17447562]; 3',5'-cyclic AMP [PMID 29228121, 31953017]; 3,3',4,4',5-pentachlorobiphenyl [PMID 16216300, 20574914, 22262711, 25765474, 34256052]; 3,3',5,5'-tetrabromobisphenol A [PMID 16177243, 25223798]; 3,3'-diindolylmethane [PMID 11294972]; 3,4-dichloroaniline [PMID 31100596]; 3-isobutyl-1-methyl-7H-xanthine [PMID 28859905, 30951242]; 4,4'-diaminodiphenylmethane [PMID 31100596]; 4,4'-sulfonyldiphenol [PMID 29741722, 30196065, 30817981]; 4-(5,6,7,8-tetrahydroimidazo[1,5-a]pyridin-5-yl)benzonitrile [PMID 1659868, 12568797, 14981786, 15743198, 15771425, 15985365 and 2 more].
CYP19A1 is affected by 4-\{[(5,5,8,8-tetramethyl-5,6,7,8-tetrahydronaphthalen-2-yl)carbonyl]amino\}benzoic acid [PMID 15941851]; 4-bromophenyl 2,4-dibromophenyl ether [PMID 18022659, 18248924]; 5-aza-2'-deoxycytidine [PMID 17662285]; 7-hydroxyflavanone [PMID 15319488]; 7-hydroxyflavone [PMID 15319488]; 8-Br-cAMP [PMID 10746939, 18815356, 21126571, 22120136, 23583632, 28859905 and 1 more]; 9,9-bis(4-hydroxyphenyl)fluorene [PMID 31048237, 35987080]; 9-cis-retinoic acid [PMID 15941851, 16357189]; AH23848 [PMID 20678559, 28571770]; Aroclor 1254 [PMID 17599374]; Butylbenzyl phthalate [PMID 27825933, 31016752]; Butylparaben [PMID 23744433, 26888303, 27122241, 30817981]; CGP 52608 [PMID 28238834]; Citalopram [PMID 26162595]; Citalopram analog [PMID 26162595]; Copper [PMID 30641075, 34871762]; DDE [PMID 15070871, 16077170, 17599374, 18195494, 20924025]; DDT [PMID 28263910, 30817981]; Delta(9)-tetrahydrocannabinol [PMID 31953017, 32647869]; Docetaxel [PMID 15623590]; EC 1.14.14.14 (aromatase) inhibitor [PMID 15837728, 16034487, 16046582, 16054421, 28112739]; Enterolactone [PMID 15876411]; Finrozole [PMID 21296134, 23402939]; Flavonoids analog [PMID 15319488]; Glyphosate [PMID 15929894, 17486286, 19539684, 32764486].
CYP19A1 is affected by HT-2 toxin [PMID 22982764]; L-ascorbic acid [PMID 16443354, 17901237]; LY294002 [PMID 20678559, 28571770]; Monobutylphthalate [PMID 28381288]; N-Nitrosopyrrolidine [PMID 32234424]; N-[2-(4-bromocinnamylamino)ethyl]isoquinoline-5-sulfonamide [PMID 19147701, 20678559, 21932247, 28571770]; NS-398 [PMID 15964185, 16480277, 20678559, 28571770]; Nicotine [PMID 30959089, 32113805, 32423882]; Niflumic acid [PMID 15964185]; Nonylphenol [PMID 17599374, 27825933]; Oxadiazon [PMID 16996190]; PhIP [PMID 32113805]; Resveratrol [PMID 16611627, 17766065, 17910019, 18462857, 20527891, 24610083 and 2 more]; SC-58125 [PMID 15964185]; SC560 [PMID 15964185]; T-2 toxin [PMID 22982764, 30951242]; Thiamethoxam [PMID 26464060, 28750898, 34181816]; U-73122 [PMID 29701941]; U0126 [PMID 18462857, 19962423, 23071612, 29228121]; afimoxifene [PMID 19549922]; aflatoxin B1 [PMID 21296134, 23402939, 32234424]; albuterol [PMID 17822730]; aldrin [PMID 16996190]; all-trans-retinoic acid [PMID 15941851, 16443354]; alpha-naphthoflavone [PMID 20823264, 21296134].
CYP19A1 is affected by alternariol [PMID 23665424]; aminoglutethimide [PMID 1659868, 14711788, 15242824, 15276081, 15968818, 16080194 and 4 more]; amlodipine [PMID 26141389]; amoxicillin [PMID 17822730]; anastrozole [PMID 15837728, 16001952, 16023338, 16023854, 16034487, 16054421 and 2 more]; androst-4-ene-3,17-dione; aniline [PMID 16480277]; anthra[1,9-cd]pyrazol-6(2H)-one [PMID 20678559, 28571770]; anthracene [PMID 28803881]; apigenin [PMID 10403137, 15319488, 16023337, 16965912]; arotinoid acid [PMID 16996190]; arsenite(3-) [PMID 31646340]; atrazine [PMID 10746939, 11675267, 12127262, 16996190, 17331471, 17520059 and 18 more]; benomyl [PMID 14691014, 25543211]; benzo[a]pyrene [PMID 20064835, 20106945, 21632981, 24361490, 27901495, 34929288]; benzofurans [PMID 17447562]; beta-naphthoflavone [PMID 19737606, 32858204]; bezafibrate [PMID 19539015]; bifenthrin [PMID 24938463]; bifonazole [PMID 15554355, 24496634]; biochanin A [PMID 16965912]; biphenyl-4-ol [PMID 30817981]; bis(2-ethylhexyl) phthalate [PMID 16763069, 19560483, 27405655, 31163220]; bisphenol A [PMID 12849724, 14595849, 16297413, 17599374, 18191889, 20064783 and 38 more]; bucladesine [PMID 35987080].
CYP19A1 is affected by cadmium atom [PMID 24376830, 31646340]; calcitriol [PMID 15862960, 16002434]; cannabidiol [PMID 31953017]; carbendazim [PMID 14691014]; carmustine [PMID 15980968]; celecoxib [PMID 15964185]; chlordecone [PMID 17599374]; chlorpyrifos [PMID 25233012]; chrysin [PMID 10403137, 15319488]; clotrimazole [PMID 15554355, 17081805, 31330226]; colforsin daropate hydrochloride [PMID 14691014, 16357189, 16641147, 16935330, 16996190, 17080404 and 14 more]; copper(II) sulfate [PMID 19549813]; cycloheximide [PMID 16480277]; cyclosporin A [PMID 20106945, 21632981, 25562108]; cyhexatin [PMID 15941851]; cypermethrin [PMID 16996190]; cyproconazole [PMID 25233012]; cyproterone [PMID 17822730]; daidzein [PMID 16023337, 16965912]; dehydroepiandrosterone [PMID 10657851]; deoxynivalenol [PMID 22982764]; dexamethasone [PMID 15525692, 15862960, 16691199, 25047013, 29701941]; dibutyl phthalate [PMID 27825933, 28104404, 29029336]; dibutylstannane [PMID 11751016]; dicofol [PMID 10806373].
CYP19A1 is affected by dicrotophos [PMID 28302478]; dienogest [PMID 22130322]; diethyl phthalate [PMID 24994688]; diethylstilbestrol [PMID 17599374, 36374910]; doxorubicin [PMID 32505695]; endosulfan [PMID 16996190]; enilconazole [PMID 10806373, 15554355, 17081805, 26141389]; enniatin [PMID 25625232]; epoxiconazole [PMID 25233012]; erlotinib hydrochloride [PMID 26141389]; estriol [PMID 21296134]; estrogen; estrone; ethanol [PMID 32113805]; ethosuximide [PMID 17959350]; ethylparaben [PMID 37690743]; exemestane [PMID 15837728, 15909811, 16034487, 16054421, 21341743, 26141389 and 1 more]; fenarimol [PMID 10806373, 11884232, 12127262, 16324804, 16996190, 17081805]; fenbuconazole [PMID 16996190, 17081805]; fentin chloride [PMID 15941851]; fentin hydroxide [PMID 15941851]; finasteride [PMID 23523586]; fingolimod hydrochloride [PMID 29654831]; flame retardant [PMID 17447562, 18022659, 18248924, 22446829]; flavanones [PMID 17910019].
CYP19A1 is affected by flavone [PMID 15319488]; flavones [PMID 17910019]; fluconazole [PMID 31330226]; fluorotelomer alcohol [PMID 23142464]; fluoxetine [PMID 26162595]; flusilazole [PMID 15554355]; fluvoxamine [PMID 26162595]; formestane [PMID 10746939, 10806373, 14602803, 15242824, 15319488, 15964245 and 7 more]; fulvestrant [PMID 11850205, 15976552, 31016752, 31646340, 32647869]; genistein [PMID 12035542, 15319488, 15876411, 16023337, 16965912, 19549922 and 1 more]; heptachlor [PMID 16996190]; herbicide [PMID 15929894, 17486286, 19539684]; hesperetin [PMID 10403137]; hexachlorobenzene [PMID 35181438]; hexachlorocyclohexane [PMID 12849724, 17080404]; hexaconazole [PMID 12127262]; ibuprofen [PMID 15964185]; imidacloprid [PMID 28750898, 29701941]; indirubin [PMID 15056799]; indometacin [PMID 15964185]; iprodione [PMID 11884232]; ketoconazole [PMID 20087668, 27159630, 31330226, 34116102, 36374910]; lamotrigine [PMID 17959350]; leflunomide [PMID 28988120]; letrozole [PMID 15837728, 15909811, 15967659, 16009161, 16013988, 16020964 and 16 more].
CYP19A1 is affected by levetiracetam [PMID 19566492]; lipopolysaccharide [PMID 10657851]; medroxyprogesterone acetate [PMID 31953017]; melamine [PMID 32113805]; melatonin [PMID 16080194]; methomyl [PMID 11884232]; methotrexate [PMID 17400583]; methoxychlor [PMID 16996190, 22120136, 22285353, 25048109, 30817981]; methylmercury chloride [PMID 25765474]; methylparaben [PMID 23744433]; methyltestosterone [PMID 12628686]; metolachlor [PMID 16996190]; miconazole [PMID 15554355, 31330226]; microcystin-LR [PMID 37342990]; mono(2-ethylhexyl) phthalate [PMID 12706301, 19501113, 19822197, 19874833, 22401849, 29089286]; monobenzyl phthalate [PMID 28381288]; monoethyl phthalate [PMID 29089286]; mycotoxin [PMID 23665424]; nandrolone [PMID 12628686]; naphthalene [PMID 28803881]; nimesulide [PMID 15964185, 17315855, 18271519, 20542113, 23054057]; obeticholic acid [PMID 27939613]; ochratoxin A [PMID 23296098]; oleuropein [PMID 17910019]; oxcarbazepine [PMID 17959350].
CYP19A1 is affected by oxiconazole [PMID 24496634]; paclitaxel [PMID 14691014]; paracetamol [PMID 25607892, 26690555, 33098425]; parathion-methyl [PMID 16996190]; paroxetine [PMID 26162595]; penconazole [PMID 37422065]; pentachlorophenol [PMID 21296122]; perflubron [PMID 25871633]; perfluorooctane-1-sulfonic acid [PMID 23074026, 25765474, 34929288]; phenanthrene [PMID 28803881]; phenobarbital [PMID 17959350]; phenytoin [PMID 17959350]; phorbol 13-acetate 12-myristate [PMID 10338361, 16357189]; phytol [PMID 24853760]; pirimicarb [PMID 11884232]; piroxicam [PMID 15964185, 19147701]; polychlorobiphenyl [PMID 20924025]; prochloraz [PMID 10806373, 11884232, 15554355, 15788727, 16996190, 17081805 and 4 more]; progesterone [PMID 15862960, 22130322]; propamocarb [PMID 11884232]; propazine [PMID 10746939, 11675267]; propiconazole [PMID 16996190, 17081805]; propylparaben [PMID 23744433, 34365652]; prostaglandin E2 [PMID 15862962, 16024248, 19001523, 20351196, 20678559, 23054057 and 3 more]; pyrene [PMID 28803881].
CYP19A1 is affected by quercetin [PMID 10704911, 15319488, 16023337, 16965912, 21632981]; raloxifene hydrochloride [PMID 10704911, 19059307]; rolipram [PMID 28859905]; rotenone [PMID 15319488]; rottlerin [PMID 15955695]; sertraline [PMID 26162595]; simazine [PMID 10746939, 11675267]; sodium arsenite [PMID 17077188, 24068038, 29301061, 32197950]; tamoxifen [PMID 10704911, 19059307, 19549922, 21296134, 24994688]; tebuconazole [PMID 12127262]; testolactone [PMID 16026110]; testosterone [PMID 12628686, 15525594, 16641147, 18535249, 21273442, 23523586]; thiacloprid [PMID 26464060, 28750898, 29701941]; tiagabine [PMID 17959350]; toxaphene [PMID 16996190]; triadimefon [PMID 10806373, 17081805]; tributylstannane [PMID 11522339, 11751016, 15276081, 15941851, 16484284, 16996190 and 6 more]; triflusulfuron-methyl [PMID 25233012]; triphenyltin analog [PMID 29549738]; tris(2-butoxyethyl) phosphate [PMID 29024780]; tris(2-chloroethyl) phosphate [PMID 22446829]; troglitazone [PMID 10814527, 12706301]; trovafloxacin [PMID 26141389]; urethane [PMID 28818685]; valproic acid [PMID 17959350, 20726872, 25716160, 25979313, 27188386, 32623605].
CYP19A1 is affected by vecuronium bromide [PMID 30959089]; vinclozolin [PMID 12127262, 17599374, 22285353, 30207508]; vorozole; zearalenone [PMID 16023337, 36374910].
CYP19A1 is in a complex with EP300; ESR1; ESRRA; NR2F2; NR5A1; RORA; WT1.